A biochemical reaction

## Equation
(+)-Neomenthol + NADP+ <=> (-)-Menthone + NADPH + H+

## Compounds
NADPH (C00005, C21H30N7O17P3)
NADP+ (C00006, C21H29N7O17P3)
H+ (C00080, H)
(+)-Neomenthol (C00553, C10H20O)
(-)-Menthone (C00843, C10H18O)

## Substrate-product pairs
NADPH / NADP+ (RC00001)
(+)-Neomenthol / (-)-Menthone (RC00154)

## Pathways
Monoterpenoid biosynthesis (map00902)
Biosynthesis of secondary metabolites (map01110)

The reaction described above: (+)-neomenthol:NADP+ oxidoreductase
KEGG reaction R02548

## Enzymes
(+)-neomenthol dehydrogenase (EC 1.1.1.208)

## Orthologs
(+)-neomenthol dehydrogenase (K15095): Arabidopsis SDR2, SDR1

## Cross-references
RHEA: 23815
